Causal activity model. Organism: Saccharomyces cerevisiae S288C.

1. ATP hydrolysis activity, enabled by DHH1 [PMID 32989641]
   part of: pseudohyphal growth [PMID 32989641]

2. ATP hydrolysis activity, enabled by DHH1 [PMID 32989641]
   part of: invasive filamentous growth [PMID 32989641]

Gene products: DHH1

Model: enabled by DHH1 Scer